7alpha-Hydroxy-5beta-cholestan-3-one
KEGG compound C05451
Also called: 5beta-Cholestan-7alpha-ol-3-one

Properties:
* Formula: C27H46O2
* Exact mass: 402.3498
* Mol weight: 402.65

Reactions:
* 7alpha-Hydroxy-5beta-cholestan-3-one + NADP+ <=> 7alpha-Hydroxycholest-4-en-3-one + NADPH + H+ (R04817, EC 1.3.1.3)
* 3alpha,7alpha-Dihydroxy-5beta-cholestane + NAD+ <=> 7alpha-Hydroxy-5beta-cholestan-3-one + NADH + H+ (R04818, EC 1.1.1.50)
* 3alpha,7alpha-Dihydroxy-5beta-cholestane + NADP+ <=> 7alpha-Hydroxy-5beta-cholestan-3-one + NADPH + H+ (R04819, EC 1.1.1.50)

Pathways:
* Primary bile acid biosynthesis (map00120)
* Metabolic pathways (map01100)

Modules:
* Bile acid biosynthesis, cholesterol => cholate/chenodeoxycholate (M00104)

Classification:
* Lipids > ST  Sterol lipids > ST04 Bile acids and derivatives > ST0403 C27 bile acids, alcohols, and derivatives

Cross-references:
* PubChem: 7813
* ChEBI: 2290
* LIPIDMAPS: LMST04030112
* J-GLOBAL: J2.755.945J
